Impaired axonial transport
Key event 1582, AOP-Wiki

Level of organisation: Cellular
Upstream events: Disturbance in microtubule dynamic instability; Accumulation, Cytosolic toxic Tau oligomers; Synaptic dysfunction
Downstream events: Sensory axonal peripheral neuropathy; Synaptic dysfunction

Part of:
- Microtubule interacting drugs lead to peripheral neuropathy (AOP 279, as key event)
- A cholesterol/glucose dysmetabolism initiated Tau-driven AOP toward memory loss (AO) in sporadic Alzheimer's Disease with plausible MIE's plug-ins for environmental neurotoxicants (AOP 429, as key event)
- Neuron defect induced early behavioral change (AOP 471, as key event)

How it works:
The cytoskeleton plays an important role in neurons as it is required for the typical neuronal architecture of one long process, the axon, and several shorter dendrites. [1] Furthermore, the intact cytoskeleton is also of high importance as it is needed for processes like axonal transport. As axons lack the machinery to synthesize proteins, all necessary proteins have to be transported from the cell body to the periphery. Microtubules which are a basic element of the cytoskeleton play an important role in axonal transport and the maintenance of neurons. [2] They are highly dynamic and polarized structures with a stable minus end and a dynamic plus end. In axons, the plus end is directed away from the soma. [1] Microtubules serve as molecular tracks in neurons to ensure the transport of cargoes to different parts of the cell as well as the clearance of damaged cell organelles. The kinesins are microtubule-based molecular motors and are necessary for the anterograde transport of materials needed for maintenance of axons and synapses. [3, 4] Retrograde transport of degradation products from the axon/synapse back to the cell body is crucial for neuronal maintenance and survival as well. [5] Retrograde transport is carried out by dynein-motorproteins. [6]

How it is measured or detected:
- Vesicle motility assay: Axoplasm from squid giant axons is isolated and kept in axoplasm buffer. Preparations are analysed using a Zeiss Axiomat and organelle velocities are measured either in an automated process or by matching calibrated cursor movements to the speed of moving vesicles in agreement of two observers. [7-9]
- Kinesin-driven microtubule gliding assay: Slide chambers are covered with kinesins which adhere e.g. to specific antibodies on the glass slides. Rhodamine-labelled tubulin and unlabelled tubulin are mixed and assembled to microtubule structures. Microtubules are applied to the chamber and the rhodamine fluorescence is visualized to evaluate microtubule gliding. Microtubule-bodies are located and tracked to collect data on gliding velocity, trajectory curvature and microtubule length. [7, 10]
- Horseradish peroxidase (HRP) microinjection: HRP is injected into dorsal root ganglia neurons and visualized by 3,3’-diaminobenzidine. Microscope recordings of the neurons showing the transport of HRP are evaluated and the transport length is measured. [11]
- Mitochondrial trafficking: Cells are incubated with drug or DMSO solution and afterwards mitochondria are labelled with MitoTracker Green FM. Cells are kept in a live cell chamber and imaged in regular intervals. The time-lapse is used to track mitochondrial movement in neurites. [12]
- Axonal transport in mouse sciatic nerve: The drug is administered to mice intravenously. Mice are anesthetized and the left sciatic nerve is exposed and ligated at two points. After 24h, the ligated sciatic nerves are dissected and segments from proximal and distal sides of the ligation are collected, homogenized and analysed by Western blot. [12]

References:
1. Baas, P.W., et al., Stability properties of neuronal microtubules. Cytoskeleton (Hoboken), 2016. 73(9): p. 442-60.
2. Hirokawa, N., Axonal transport and the cytoskeleton. Current Opinion in Neurobiology, 1993. 3(5): p. 724-731.
3. Leopold, P.L., et al., Association of kinesin with characterized membrane-bounded organelles. Cell Motility and the Cytoskeleton, 1992. 23(1): p. 19-33.
4. Elluru, R.G., G.S. Bloom, and S.T. Brady, Fast axonal transport of kinesin in the rat visual system: functionality of kinesin heavy chain isoforms. Molecular Biology of the Cell, 1995. 6(1): p. 21-40.
5. Delcroix, J.-D., et al., Trafficking the NGF signal: implications for normal and degenerating neurons, in Progress in Brain Research. 2004, Elsevier. p. 1-23.
6. Susalka, S.J. and K.K. Pfister, Cytoplasmic dynein subunit heterogeneity: implications for axonal transport. Journal of Neurocytology, 2000. 29(11): p. 819-829.
7. LaPointe, N.E., et al., Effects of eribulin, vincristine, paclitaxel and ixabepilone on fast axonal transport and kinesin-1 driven microtubule gliding: implications for chemotherapy-induced peripheral neuropathy. Neurotoxicology, 2013. 37: p. 231-9.
8. Morfini, G., et al., Tau binding to microtubules does not directly affect microtubule‐based vesicle motility. Journal of Neuroscience Research, 2007. 85(12): p. 2620-2630.
9. Morfini, G., et al., JNK mediates pathogenic effects of polyglutamine-expanded androgen receptor on fast axonal transport. Nature Neuroscience, 2006. 9: p. 907.
10. Peck, A., et al., Tau isoform‐specific modulation of kinesin‐driven microtubule gliding rates and trajectories as determined with tau‐stabilized microtubules. Cytoskeleton, 2011. 68(1): p. 44-55.
11. Theiss, C. and K. Meller, Taxol impairs anterograde axonal transport of microinjected horseradish peroxidase in dorsal root ganglia neurons in vitro. Cell Tissue Res, 2000. 299(2): p. 213-24.
12. Smith, J.A., et al., Structural Basis for Induction of Peripheral Neuropathy by Microtubule-Targeting Cancer Drugs. Cancer Research, 2016. 76(17): p. 5115-5123.